Pathway figure: p38 pathways regulate Ras oncogene activity by negative feedback (A) and signaling integration (B)
Paper: The p38 MAPK stress pathway as a tumor suppressor or more?. Mathew Loesch, et al. Front Biosci. ;13:3581-3593. PMC4758212, F2

Caption: p38 pathways regulate Ras oncogene activity by negative feedback (A) and signaling integration (B). Along the p38 pathway, MKK6, p38alpha and MK2/PRAK have been shown to be activated by Ras oncogene through MEK/ERK pathways and in turn suppress Ras activity by negative feedback (A) (). The p38gamma expression, on the other hand, is induced by Ras that is required for Ras transformation (). Phosphorylated p38alpha was recently shown to down-regulate p38gamma protein expression by ubiquitin/proteasome pathways (). In a given system, therefore, the Ras transforming activity will be determined by integrated signaling from the Ras-suppressor p38alpha and the Ras-effector p38gamma (B) (, ). Solid lines were used for elucidative purpose and detail pathways for these regulations remain to be established.
